Relations of Homo sapiens RPL21P119 in Comparative Toxicogenomics Database, through Pathway Commons

RPL21P119 is affected by chloropicrin [PMID 26352163]; isobutanol [PMID 29432896].